Enzyme: beta-phosphoglucomutase
EC 5.4.2.6
Class: Isomerases > Intramolecular transferases > Phosphotransferases (phosphomutases)
Systematic name: beta-D-glucose 1,6-phosphomutase
Also called: beta-pgm (gene name)

[Reaction]
beta-D-glucose 1-phosphate = beta-D-glucose 6-phosphate

[Reactions in KEGG]
beta-D-Glucose 1-phosphate <=> D-Glucose 6-phosphate (R11310)
beta-D-Glucose 1-phosphate <=> beta-D-Glucose 6-phosphate (R02728)

[Substrates]
beta-D-glucose 1-phosphate

[Products]
beta-D-glucose 6-phosphate

[Pathways]
Starch and sucrose metabolism (map00500)

[Comment]
The enzyme requires Mg2+ and phosphorylation of an aspartate residue at the active site. The enzyme is able to autophosphorylate itself with its substrate beta-D-glucose 1-phosphate. Although this is a slow reaction, only a single turnover is required for activation. Once the phosphorylated enzyme is formed, it generates the reaction intermediate beta-D-glucose 1,6-bisphosphate, which can be used to phosphorylate the enzyme in subsequent cycles [4]. cf. EC 5.4.2.2, phosphoglucomutase (alpha-D-glucose-1,6-bisphosphate-dependent).

[Orthologs]
beta-phosphoglucomutase (pgmB, K01838): E. coli ycjU

[History]
EC 5.4.2.6 created 1984

[References]
Ben-Zvi R and Schramm M. A phosphoglucomutase specific for beta-glucose 1-phosphate. J Biol Chem 236:2186-2189 (1961)
Ray WJ Jr and Peck EJ Jr. Phosphomutases. In: Boyer PD (ed). The Enzymes. 3rd ed. Vol. 6. 1972. p. 407-477.
Lahiri SD et al. The pentacovalent phosphorus intermediate of a phosphoryl transfer reaction. Science 299:2067-71 (2003) PMID:12637673
Dai J et al. Conformational cycling in beta-phosphoglucomutase catalysis: reorientation of the beta-D-glucose 1,6-(Bis)phosphate intermediate. Biochemistry 45:7818-24 (2006) PMID:16784233
